Automatic matches of the figure's words to Homo sapiens gene names (unchecked): TTN-AS1, PTEN, TBX5-AS1, TRPM2-AS, EGFR, NQO1, NORAD

Caption: Schematic view of the relationship between ncRNAs and the LC cell progression, invasion, and migration via the PI3K signaling pathway. It emphasizes the roles of lncRNAs, circRNAs, and miRNAs in regulating key elements of the PI3K pathway, thereby influencing critical processes associated with tumor advancement. By modulating gene expression and signaling cascades, these ncRNAs contribute to the metastatic potential of lung cancer cells
Paper: Non-coding RNAs and regulation of the PI3K signaling pathway in lung cancer: Recent insights and potential clinical applications. Mehrdad Hashemi, et al. Noncoding RNA Res. 2025 Apr;11(NA). PMC11665378, F5
Pathway figure: Schematic view of the relationship between ncRNAs and the LC cell progression, invasion, and migration via the PI3K signaling pathway
